CTSG (cathepsin G)
Signalling relations curated in SPIKE. Organism: Homo sapiens.

- Upstream: SPI1 regulates (effect not stated) CTSG by transcription regulation [Lennartsson 2005, PMID 16019164]
- Interacts with: PPBP (IP) [PMID 16189514]; SERPINA3 (IP) [PMID 16189514]; GP1BA (IP) [PMID 16189514]; SDC1 (IP) [PMID 16189514]